DENND4C (Homo sapiens): relations recorded in Comparative Toxicogenomics Database
This database curates links between chemicals and genes. Its gene-to-gene pairs are inferred by rule, often only because both genes are linked to the same chemical, so the cited papers may not show a direct effect.

DENND4C has its expression controlled by INS [PMID 28628672]; NOG [PMID 27188386].
DENND4C is affected by (-)-epigallocatechin 3-gallate [PMID 22079256]; 2-methylcholine [PMID 21179406]; 3-isobutyl-1-methyl-7H-xanthine [PMID 28628672]; FR900359 [PMID 37730182]; acrylamide [PMID 32763439]; all-trans-retinoic acid [PMID 33167477]; benzo[a]pyrene [PMID 20064835, 34015484]; benzo[a]pyrene diol epoxide I [PMID 19150397]; bis(2-ethylhexyl) phthalate [PMID 31163220]; bisphenol A [PMID 25047013, 27571134, 28628672]; bortezomib [PMID 20977926]; caffeine [PMID 35688186]; calcitriol [PMID 16002434]; coumarin [PMID 35688186]; dexamethasone [PMID 28628672]; dicrotophos [PMID 28302478]; dorsomorphin [PMID 27188386]; ethyl methanesulfonate [PMID 23649840]; formaldehyde [PMID 23649840]; indometacin [PMID 28628672]; ivermectin [PMID 32959892]; melphalan [PMID 22363485]; methyl methanesulfonate [PMID 23649840]; potassium chromate [PMID 22079256]; sodium arsenite [PMID 30528433].
DENND4C is affected by valproic acid [PMID 28001369, 29154799]; vorinostat [PMID 27188386].